After 30 min reperfusion, inject corresponding antibodies 2 mg/kg in femoral vein
The role of dendritic cells regulated by HMGB1/TLR4 signalling pathway in myocardial ischaemia reperfusion injury. Jiyang Xue, et al. J Cell Mol Med. 2019 Apr;23(4):2849-2862. PMC6433676, F1

After 30 min reperfusion, inject corresponding antibodies 2 mg/kg in femoral vein. At the end of the whole process of reperfusion, we obtain hearts to measure the range of myocardial infarction (N = 6 samples per group). We also collect blood immediately through the femoral vein，then obtain partial myocardial tissue for other experiments (N = 10 samples per group)
